MNXR204738: reaction in the MetaNetX namespace

Reaction: NADH (MNXM10) + acetyl-CoA (MNXM1104266) + FADH2 (MNXM1105762) + (3E)-decenoyl-CoA (MNXM1105996) + 3 H(+) (MNXM1) = FAD (MNXM1364149) + 5-dodecenoylcoa (MNXM1560582) + CoA (MNXM727276) + NAD(+) (MNXM8) + H2O (WATER)
Mass and charge balanced.

The same reaction in each source database:
- VMH FAOXC121C101m: Water + Nicotinamide adenine dinucleotide + Coenzyme A + Flavin adenine dinucleotide oxidized + 5-dodecenoylcoa => h + Nicotinamide adenine dinucleotide - reduced + Acetyl-CoA + Flavin adenine dinucleotide reduced + 3-decenoylcoa
